Pathway figure: Pathway modeling for genome signaling and metabolic reconstruction revealed the pathological mechanism of oral cancer using KEGG and Wiki pathway databases
Paper: Systems-level differential gene expression analysis reveals new genetic variants of oral cancer. Syeda Zahra Abbas, et al. Sci Rep. 2020;10:14667. PMC7473858, F8
Automatic matches of the figure's words to Homo sapiens gene names (unchecked): AN, BAX, PTEN
